MNXR153017: Arginyl-tRNA synthetase

Reaction: diphosphate (MNXM11) + AMP (MNXM728294) + L-Arginyl-tRNA(Arg) (MNXM741229) = ATP (MNXM3) + L-arginine (MNXM739527) + a tRNAArg (MNXM90751)
Not balanced or not checked.
Compounds:
- diphosphate (MNXM11; chebi:33019), HO7P2, charge -3, SMILES [H]OP(=O)([O-])OP(=O)([O-])[O-]
- AMP (MNXM728294; chebi:456215), C10H12N5O7P, charge -2, SMILES NC1=NC=NC2=C1N=CN2[C@@H]1O[C@H](COP(=O)([O-])[O-])[C@@H](O)[C@H]1O
- L-Arginyl-tRNA(Arg) (MNXM741229; biggM:argtrna), C16H26N9O4*, charge 2, SMILES [*]CC1OC(N2C=NC3=C2N=CN=C3N)C(OC(=O)C([NH3+])CCCNC(N)=[NH2+])C1O
- ATP (MNXM3; chebi:30616), C10H12N5O13P3, charge -4, SMILES NC1=NC=NC2=C1N=CN2[C@@H]1O[C@H](COP(=O)([O-])OP(=O)([O-])OP(=O)([O-])[O-])[C@@H](O)[C@H]1O
- L-arginine (MNXM739527; chebi:32682), C6H15N4O2, charge 1, SMILES NC(=[NH2+])NCCC[C@H]([NH3+])C(=O)[O-]
- a tRNAArg (MNXM90751; metacycM:ARG-tRNAs), C28H34N11O21P3*, charge -3, SMILES [*]OP(=O)([O-])OC[C@H]1O[C@@H](N2C=CC(N)=NC2=O)[C@H](O)[C@@H]1OP(=O)([O-])OC[C@H]1O[C@@H](N2C=CC(N)=NC2=O)[C@H](O)[C@@H]1OP(=O)([O-])OC[C@H]1O[C@@H](N2C=NC3=C(N)N=CN=C32)[C@H](O)[C@@H]1O
EC numbers: 6.1.1.19 (arginine--tRNA ligase)

The same reaction in each source database:
- BiGG ARGTRS (Arginyl-tRNA synthetase): AMP C10H12N5O7P + L-Arginyl-tRNA(Arg) + Diphosphate = L-Arginine + ATP C10H12N5O13P3 + TRNA(Arg)
- BiGG ARGTRS_1 (Arginyl tRNA synthetase): AMP C10H12N5O7P + L-Arginyl-tRNA(Arg) + H+ + Diphosphate = L-Arginine + ATP C10H12N5O13P3 + TRNA(Arg)
- BiGG ARGTRSm (Arginyl tRNA synthetase mitochondrial): AMP C10H12N5O7P + L-Arginyl-tRNA(Arg) + Diphosphate = L-Arginine + ATP C10H12N5O13P3 + TRNA(Arg)
